A biochemical reaction

Equation:
trans,trans-Farnesyl diphosphate <=> delta-Cadinene + Diphosphate

Compounds:
* Diphosphate (C00013, H4P2O7)
* trans,trans-Farnesyl diphosphate (C00448, C15H28O7P2)
* delta-Cadinene (C06394, C15H24)

Substrate-product pairs:
* trans,trans-Farnesyl diphosphate / delta-Cadinene (RC02772)

Pathways:
* Sesquiterpenoid and triterpenoid biosynthesis (map00909)
* Metabolic pathways (map01100)
* Biosynthesis of secondary metabolites (map01110)

This reaction is 2-trans,6-trans-farnesyl-diphosphate diphosphate-lyase (cyclizing, (+)-delta-cadinene-forming).
KEGG reaction R02311

Enzymes:
* 4.6.1.12 2-C-methyl-D-erythritol 2,4-cyclodiphosphate synthase (EC 4.2.3.13)

Orthologs:
* (+)-delta-cadinene synthase (CDN1, K14183)
* alpha-copaene/(+)-delta-cadinene synthase (TPS1, K22065)
